Regulon: Fur regulon
Species: Fervidobacterium nodosum Rt17-B1
Database: RegPrecise 3
Biological process: Iron homeostasis
Effector: Iron ion, (Fe2+)
Regulator family: FUR
Regulator locus tag: Fnod_0734
Regulog: Fur - Thermotogales
Regulator type: Transcription factor
Regulation mode: repressor
Size: 2 genes in 1 operons
Method: comparative genomics reconstruction; positions are relative to the first gene's start codon

Regulated operons:
Operon feoA-feoB
  Site: GTTGAGAATAAGTTTCACC at -106 (score 5.4)
  feoA (Fnod_0260): ferrous iron transport protein A
  feoB (Fnod_0259): ferrous iron transport protein B
